Reaction: H(+) (MNXM1) + NADPH (MNXM738702) + (2E)-henicosenoyl-CoA(4-) (MNXM744514) = NADP(+) (MNXM5) + Heneicosanoyl Coenzyme A (MNXM744581)
Mass and charge balanced.

The same reaction in each source database:
- BiGG: Nicotinamide adenine dinucleotide phosphate + Heneicosanoyl Coenzyme A = H+ + Nicotinamide adenine dinucleotide phosphate - reduced + (2E)-Heneicosenoyl Coenzyme A
- VMH: h + Nicotinamide adenine dinucleotide phosphate - reduced + (2E)-Heneicosenoyl Coenzyme A => Nicotinamide adenine dinucleotide phosphate + Heneicosanoyl Coenzyme A

Names: Very-Long-Chain Enoyl Coenzyme A Reductase

Source identifiers: BiGG HMR_2266, VMH HMR_2266
MetaNetX MNXR158482
